Calcium in the Backstage of Malaria Parasite Biology
Calcium in the Backstage of Malaria Parasite Biology. Lucas Silva de Oliveira, et al. Front Cell Infect Microbiol. 2021;11:708834. PMC8355824, F1

Ca2+-dependent signaling pathway in Plasmodium species. Ca2+ inside the cytoplasm of parasite controls important processes for parasite survival, such as gliding motility, mediated by activation of PfCaM/PfPKB complex and following phosphorylation of the IMC member protein, GAP45. Additionally, centrins, CDPKs activation, activation of ookinetes and gametocytes are described as Ca2+-regulated. A GPCR-like protein, named as PfSR25, has been described as potential regulator in Ca2+ homeostasis in malaria parasites, depending on availability of potassium (K+) and mediated by IP3 signaling. Melatonin was also described as a trigger for IP3 dependent pathways. Endoplasmic Reticulum (ER) is reported as the major storage of Ca2+ and the uptake of this ion possibly depends on SERCA-type Ca2+-ATPases. Ca2+ discharge depends on receptors activated by IP3, nonetheless, an IP3R remains to be discovered in Plasmodium species. The presence of V-ATPase and VP1 on the food vacuole and acidocalcisome membranes are related to the Ca2+ uptake upon an acidic environment maintenance. Acidocalcisome could also have an IP3R that allows exit of Ca2+. Calcium can also enter in mitochondria through Ca2+/H+ antiporter called PfCHA/PfCAX. Activation of PKA and PKG, by cAMP and cGMP, respectively, generated by adenylyl-cyclase (AC) and guanylyl-cyclase (GC), respectively, could also participate in Ca2+ homeostasis, however the membrane receptors that stimulate theses pathways remains to be elucidated. Still, upon HCO3¯ activation, AC can also stimulate Epac activation by cAMP, triggering IP3 signaling through PLC activation. Additionally, a cross-talk among kinases are also proposed to be associated to the merozoite egress mediated by proteolytic cascade events.
